MNXR102838: Phosphatidylinositol 4-kinase (C18:2,C16:0)

Reaction: 1-Phosphatidyl-1D-myo-inositol 4-phosphate (homo sapiens, C18:2, C16:0) (MNXM146481) + ADP (MNXM40333) = Phosphatidylinositol (homo sapiens, C18:2, C16:0) (MNXM147285) + ATP (MNXM3)
Not balanced or not checked.

The same reaction in each source database:
- BiGG PIK4_18_2_16_0 (Phosphatidylinositol 4-kinase (C18:2,C16:0)): ADP C10H12N5O10P2 + H+ + 1-Phosphatidyl-1D-myo-inositol 4-phosphate (homo sapiens, C18:2, C16:0) = ATP C10H12N5O13P3 + Phosphatidylinositol (homo sapiens, C18:2, C16:0)
